Corrigendum: Progress in rice sheath blight resistance research
Corrigendum: Progress in rice sheath blight resistance research. Jingsheng Chen, et al. Front Plant Sci. 2023;14:1232679. PMC10374341, F1

Crosstalk between hormones and ShB. IAA, ETH, SA, JA, BR, GA, ABA, CTK, and SL regulate ShB resistance. PIN1a is an auxin efflux carrier responsible for auxin polar transport in rice. PIN1a positively regulates rice resistance to ShB. siR109944 expression is suppressed by R. solani inoculation. ACS2 leads to over-accumulation of ethylene. PBZ1 expression level is significantly induced in response to pathogen attacks. Following pathogen inoculation, the ACS2 levels and ethylene contents in ACS2-overexpression lines are significantly up-regulated, resulting in enhanced resistance to ShB. EIL1, the core component of the rice ethylene signaling pathway which regulates the expression of ethylene-responsive genes, positively regulating rice resistance to ShB. The SA signaling pathway in rice has two branches, one is the same NPR1-mediated pathway while the other is regulated by WRKY45. WRKY45 overexpression rice plants results in resistance to blast disease and leaf blight disease but has no positive effects (OPE) on ShB resistance. The function of NPR1 in the rice-ShB interaction remains unknown. Constitutive expression of transcription factor WRKY30 promotes JA accumulation and PR gene expression to increase ShB resistance in rice. JA positively regulates rice resistance to ShB. BR is a negative regulator of rice resistance to ShB. WRKY53 directly activates the expression of SWEET2a, a negative regulator of rice resistance to ShB, to confer susceptibility to ShB. SLR1 is the only DELLA protein in rice that inhibits GA signaling and its mutation significantly increases the disease susceptibility to leaf blight disease. ABA is primarily a negative regulator of immunity that regulates rice resistance to leaf blight disease and blast disease. The effects of SLs and CTK on the ShB process are not clear and require further investigation.
